MNXR120486: GdnI

Reaction: 2-oxoglutarate (MNXM1368744) + 6-dehydroguadinomine B (MNXM164370) + O2 (MNXM735438) = CO2 (MNXM13) + guadinomine B (MNXM167880) + succinate (MNXM25)
Mass and charge balanced.
Compounds:
- 2-oxoglutarate (MNXM1368744; chebi:16810), C5H4O5, charge -2, SMILES O=C([O-])CCC(=O)C(=O)[O-]
- 6-dehydroguadinomine B (MNXM164370; metacycM:CPD-18230), C20H38N8O6, charge 0, SMILES CC(C)[C@H](NC(=O)[C@H](C)NC(=O)[C@@H](N)[C@@H]([NH3+])CCC[C@@H](O)CC1CN(C(N)=O)C(=N)N1)C(=O)[O-]
- O2 (MNXM735438; chebi:15379), O2, charge 0, SMILES O=O
- CO2 (MNXM13; chebi:16526), CO2, charge 0, SMILES O=C=O
- guadinomine B (MNXM167880; metacycM:CPD-18226), C20H38N8O7, charge 0, SMILES CC(C)[C@H](NC(=O)[C@H](C)NC(=O)[C@@H](N)[C@@H]([NH3+])CC[C@@H](O)[C@@H](O)CC1CN(C(N)=O)C(=N)N1)C(=O)[O-]
- succinate (MNXM25; chebi:30031), C4H4O4, charge -2, SMILES O=C([O-])CCC(=O)[O-]
EC numbers: 1.14.11.M1

The same reaction in each source database:
- MetaCyc RXN-16902 (GdnI): 6-dehydroguadinomine B + 2-oxoglutarate + dioxygen => guadinomine B + succinate + CO2
- ModelSEED rxn47179 (GdnI): O2 + 2-Oxoglutarate + 6-dehydroguadinomine B = CO2 + Succinate + guadinomine B
